Pyruvate metabolism
Mus musculus, MitoCarta3.0 (Rath et al. 2021, PMID:33174596)

Parent terms: is a Carbohydrate metabolism

Members (16):
- Pdk2 (pyruvate dehydrogenase kinase, isoenzyme 2): (matrix)
- Mpc1 (mitochondrial pyruvate carrier 1): (inner membrane)
- Pdhb (pyruvate dehydrogenase (lipoamide) beta): (matrix)
- Pdha1 (pyruvate dehydrogenase E1 alpha 1): (matrix)
- Pdk1 (pyruvate dehydrogenase kinase, isoenzyme 1): (matrix)
- Pdhx (pyruvate dehydrogenase complex, component X): (matrix)
- Pdpr (pyruvate dehydrogenase phosphatase regulatory subunit): (matrix)
- Mpc1l (mitochondrial pyruvate carrier 1 like): (inner membrane)
- Mpc2 (mitochondrial pyruvate carrier 2): (inner membrane)
- Dlat (dihydrolipoamide S-acetyltransferase): (matrix)
- Pdp2 (pyruvate dehydrogenase phosphatase catalytic subunit 2): (matrix)
- Pdk3 (pyruvate dehydrogenase kinase, isoenzyme 3): (matrix)
- Pdp1 (pyruvate dehydrogenase phosphatase catalytic subunit 1): (inner membrane)
- Dld (dihydrolipoamide dehydrogenase): (matrix)
- Pdha2 (pyruvate dehydrogenase E1 alpha 2): (matrix)
- Pdk4 (pyruvate dehydrogenase kinase, isoenzyme 4): (inner membrane)
